Triacylglycerol biosynthesis through mitochondria (PW007513)

Organism: Saccharomyces cerevisiae S288C
Source: YMDB

Proteins
Lysophosphatidylcholine acyltransferase (TAZ1, YPR140W, Q06510)